ATP6V0C, ATPase, H+ transporting, lysosomal 16kDa, V0 subunit c (Homo sapiens)
============================================================

Lipid-related gene in the LIPID MAPS Proteome Database (LMP004875). Gene ID 527. UniProt P27449.

Synonyms: ATP6C; ATP6L; ATPL; VATL; VPPC; Vma3
Map Location: 16p13.3
Summary: This gene encodes a component of vacuolar ATPase (V-ATPase), a multisubunit enzyme that mediates acidification of eukaryotic intracellular organelles. V-ATPase dependent organelle acidification is necessary for such intracellular processes as protein sorting, zymogen activation, receptor-mediated endocytosis, and synaptic vesicle proton gradient generation. V-ATPase is composed of a cytosolic V1 domain and a transmembrane V0 domain. The V1 domain consists of three A and three B subunits, two G subunits plus the C, D, E, F, and H subunits. The V1 domain contains the ATP catalytic site. The V0 domain consists of five different subunits: a, c, c', c", and d. This gene encodes the V0 subunit c. Alternative splicing results in transcript variants. Pseudogenes have been identified on chromosomes 6 and 17. [provided by RefSeq, Nov 2010]
Function: Proton-conducting pore forming subunit of the membrane integral V0 complex of vacuolar ATPase. V-ATPase is responsible for acidifying a variety of intracellular compartments in eukaryotic cells.
Ptm: Ubiquitinated by RNF182, leading to its degradation via the ubiquitin-proteasome pathway.
Similarity: Belongs to the V-ATPase proteolipid subunit family.
Subcellular Location: Vacuole membrane; Multi-pass membrane protein.
Subunit: V-ATPase is a heteromultimeric enzyme composed of a peripheral catalytic V1 complex (main components: subunits A, B, C, D, E, and F) attached to an integral membrane V0 proton pore complex (main component: the proteolipid protein; which is present as a hexamer that forms the proton-conducting pore). Interacts with LASS2. Interacts with HTLV-1 accessory protein p12I. Interacts with RNF182; this interaction leads to ubiquitination and degradation via the proteasome pathway. {ECO
KEGG pathways: Phagosome; Rheumatoid arthritis; Synaptic vesicle cycle; Tuberculosis
GO function: proton-transporting ATPase activity, rotational mechanism (TAS); proton-transporting ATP synthase activity, rotational mechanism (TAS); ubiquitin protein ligase binding (IPI)
GO process: ATP hydrolysis coupled proton transport (IEA); cellular iron ion homeostasis (TAS); insulin receptor signaling pathway (TAS); interaction with host (TAS); phagosome maturation (TAS); positive regulation of Wnt signaling pathway (IMP); proton transport (TAS); transferrin transport (TAS); transmembrane transport (TAS); viral process (IEA)
GO component: endosome membrane (TAS); extracellular vesicular exosome (IDA); focal adhesion (IDA); integral component of membrane (TAS); lysosomal membrane (IDA); phagocytic vesicle membrane (TAS); proton-transporting V-type ATPase, V0 domain (IEA)
Domains: V-ATPase proteolipid subunit; V-ATPase proteolipid subunit C, eukaryotic; V-ATPase proteolipid subunit C-like domain